Target: Catechol-O-methyltransferase
Class: enzyme
Family: Catecholamine turnover
Genes: human COMT; mouse Comt; rat Comt

Ligands:
Approved drug: entacapone (inhibitor, inhibition; pKi 8.7; human; membrane-bound enzyme; PMID 7703232)
Approved drug: entacapone (inhibitor, inhibition; pKi 9.5; human; soluble enzyme; PMID 7703232)
Approved drug: opicapone (inhibitor, inhibition; pKi 8.8; rat; PMID 24847974)
Approved drug: opicapone (inhibitor, inhibition; pKi 8.8; mouse; PMID 24847974)
Approved drug: opicapone (inhibitor, inhibition, selective; pKi 9.0; human; PMID 24847974)
Approved drug: tolcapone (inhibitor, inhibition; pKi 9.6; human; soluble enzyme; PMID 7703232)
Approved drug: tolcapone (inhibitor, inhibition; pKi 9.5; human; membrane-bound enzyme; PMID 7703232)